MNXR181035: Acyl Coenzyme A Oxidase

Reaction: eicosanoyl-CoA (MNXM1103962) + O2 (MNXM735438) = (2E)-eicosenoyl-CoA (MNXM163905) + H2O2 (MNXM732620)
Mass and charge balanced.
Compounds:
- eicosanoyl-CoA (MNXM1103962; chebi:57380), C41H70N7O17P3S, charge -4, SMILES CCCCCCCCCCCCCCCCCCCC(=O)SCCNC(=O)CCNC(=O)[C@H](O)C(C)(C)COP(=O)([O-])OP(=O)([O-])OC[C@H]1O[C@@H](N2C=NC3=C2N=CN=C3N)[C@H](O)[C@@H]1OP(=O)([O-])[O-]
- O2 (MNXM735438; chebi:15379), O2, charge 0, SMILES O=O
- (2E)-eicosenoyl-CoA (MNXM163905; chebi:74691), C41H68N7O17P3S, charge -4, SMILES CCCCCCCCCCCCCCCCC/C=C/C(=O)SCCNC(=O)CCNC(=O)[C@H](O)C(C)(C)COP(=O)([O-])OP(=O)([O-])OC[C@H]1O[C@@H](N2C=NC3=C2N=CN=C3N)[C@H](O)[C@@H]1OP(=O)([O-])[O-]
- H2O2 (MNXM732620; chebi:16240), H2O2, charge 0, SMILES [H]OO[H]
EC numbers: 1.3.3.6 (acyl-CoA oxidase)

The same reaction in each source database:
- BiGG HMR_3070 (Acyl Coenzyme A Oxidase): Hydrogen peroxide + Trans-eicos-2-enoyl-CoA = O2 O2 + Arachidyl coenzyme A
- Rhea 78587: eicosanoyl-CoA + O2 = (2E)-eicosenoyl-CoA + H2O2
- SABIO-RK 9573: O2 + Eicosanoyl-CoA = H2O2 + trans-Eicos-2-enoyl-CoA
- ModelSEED rxn35688 (acyl-CoA oxidase; ACYL-COA-OXIDASE-RXN.c.metaexp.CPD-14280_CPD-9965; acyl coenzyme A oxidase; acyl-CoA:oxygen 2-oxidoreductase; fatty acyl-CoA oxidase; fatty acyl-coenzyme A oxidase): O2 + Icosanoyl-CoA = H2O2 + (2E)-arachidoenoyl-CoA
- ModelSEED rxn35696 (acyl-CoA oxidase; ACYL-COA-OXIDASE-RXN.x.metaexp.CPD-14280_CPD-9965; acyl coenzyme A oxidase; acyl-CoA:oxygen 2-oxidoreductase; fatty acyl-CoA oxidase; fatty acyl-coenzyme A oxidase): O2 + Icosanoyl-CoA = H2O2 + (2E)-arachidoenoyl-CoA
- VMH HMR_3070: O2 + arachidyl coenzyme A => Hydrogen peroxide + trans-eicos-2-enoyl-CoA
